Vinorelbine Predicted Metabolism Pathway (SMP0174739, PW176417)

Organism: Homo sapiens
Category: Metabolic

Summary
Metabolites of Vinorelbine are predicted with biotransformer.

Proteins
Cytochrome P450 3A4 (CYP3A4, P08684)

Compounds and other labels in the diagram
Liver; Vinorelbine

References
PMID 35536252, PMID 11181494, PMID 3460094, PMID 3267210